A logical model (Homo sapiens)

Compartments: Apoptosis (size 1)

Species
- FASLG: symbol qual_FASLG
- FAS: symbol qual_FAS
- TNFSF10: symbol qual_TNFSF10
- TNFRSF10: symbol qual_TNFRSF10
- TNF: symbol qual_TNF
- TNFRSF1A: symbol qual_TNFRSF1A
- IL1: symbol qual_IL1
- IL1R: symbol qual_IL1R
- NGF: symbol qual_NGF
- NTRK1: symbol qual_NTRK1
- IL3: symbol qual_IL3
- CSF2RB: symbol qual_CSF2RB
- FADD: symbol qual_FADD
- undefined: symbol qual_undefined
- CASP10: symbol qual_CASP10
- CASP8: symbol qual_CASP8
- CASP3: symbol qual_CASP3
- CASP7: symbol qual_CASP7
- RIPK1: symbol qual_RIPK1
- MAP3K14: symbol qual_MAP3K14
- TRAF2: symbol qual_TRAF2
- CASP9: symbol qual_CASP9
- CYCS: symbol qual_CYCS
- APAF1: symbol qual_APAF1
- CASP6: symbol qual_CASP6
- DFFA: symbol qual_DFFA
- IKBKG: symbol qual_IKBKG
- NFKBIA: symbol qual_NFKBIA
- AKT: symbol qual_AKT
- BAD: symbol qual_BAD
- PRK: symbol qual_PRK
- CHP2: symbol qual_CHP2
- RELA: symbol qual_RELA
- XIAP: symbol qual_XIAP
- BCL2L1: symbol qual_BCL2L1
- BCL2: symbol qual_BCL2
- DFFB: symbol qual_DFFB
- PIK3: symbol qual_PIK3
- IRAK: symbol qual_IRAK
- BID: symbol qual_BID
- TP53: symbol qual_TP53
- BAX: symbol qual_BAX
- CFLAR: symbol qual_CFLAR
- ATM: symbol qual_ATM

Logical rules
- FAS: 
   inputs: FASLG (activates)
- TNFRSF10: 
   inputs: TNFSF10 (activates)
- TNFRSF1A: 
   inputs: TNF (activates)
- IL1R: 
   inputs: IL1 (activates)
- NTRK1: 
   inputs: NGF (activates)
- CSF2RB: 
   inputs: IL3 (activates)
- FADD: 
   inputs: FAS (activates)
- FADD: 
   inputs: TNFRSF10 (activates)
- undefined: 
   inputs: TNFRSF1A (activates)
- undefined: 
   inputs: TNFRSF1A (activates)
- undefined: 
   inputs: IL1R (activates)
- undefined: 
   inputs: IL1R (activates)
- CASP10: 
   inputs: FADD (activates)
- CASP8: 
   inputs: FADD (activates)
- CASP3: 
   inputs: CASP10 (activates)
- CASP3: 
   inputs: CASP8 (activates)
- CASP7: 
   inputs: CASP8 (activates)
- CASP10: 
   inputs: FADD (activates)
- CASP8: 
   inputs: FADD (activates)
- MAP3K14: 
   inputs: RIPK1 (activates)
- MAP3K14: 
   inputs: TRAF2 (activates)
- CASP10: 
   inputs: FADD (activates)
- CASP8: 
   inputs: FADD (activates)
- CASP7: 
   inputs: CASP9 (activates)
- CASP3: 
   inputs: CASP9 (activates)
- CASP9: 
   inputs: CYCS (activates)
- CASP9: 
   inputs: APAF1 (activates)
- CASP6: 
   inputs: CASP3 (activates)
- DFFA: 
   inputs: CASP3 (activates)
- DFFA: 
   inputs: CASP7 (activates)
- IKBKG: 
   inputs: MAP3K14 (activates)
- NFKBIA: 
   inputs: IKBKG (activates)
- IKBKG: 
   inputs: AKT (activates)
- BAD: 
   inputs: AKT (dual effect)
- BAD: 
   inputs: PRK (dual effect)
- BAD: 
   inputs: CHP2 (activates)
- XIAP: 
   inputs: RELA (regulates)
- BCL2L1: 
   inputs: RELA (regulates)
- BCL2: 
   inputs: RELA (regulates)
- NFKBIA: 
   inputs: RELA (regulates)
- DFFB: 
   inputs: DFFA (regulates)
- PIK3: 
   inputs: NTRK1 (regulates)
- PIK3: 
   inputs: CSF2RB (regulates)
- AKT: 
   inputs: PIK3 (regulates)
- MAP3K14: 
   inputs: IRAK (regulates)
- CYCS: 
   inputs: BID (regulates)
- CASP6: 
   inputs: XIAP (dual effect)
- CASP3: 
   inputs: XIAP (dual effect)
- TP53: 
   inputs: BCL2 (dual effect)
- BAX: 
   inputs: CSF2RB (regulates)
- FADD: 
   inputs: CFLAR (dual effect)
- undefined: 
   inputs: CFLAR (dual effect)
- TP53: 
   inputs: ATM (activates)
- CASP7: 
   inputs: XIAP (dual effect)
- CASP9: 
   inputs: XIAP (dual effect)
- BID: 
   inputs: CASP8 (activates)

This is Apoptosis (SBML model, repository biomodels-net/path2models).

Organism: Homo sapiens
Annotated as: KEGG hsa04210, GO:0006915

Model of “Apoptosis” in “Homo sapiens (human)”
Apoptosis is a genetically controlled mechanisms of cell death involved in the regulation of tissue homeostasis. The 2 major pathways of apoptosis are the extrinsic (Fas and other TNFR superfamily members and ligands) and the intrinsic (mitochondria-associated) pathways, both of which are found in the cytoplasm. The extrinsic pathway is triggered by death receptor engagement, which initiates a signaling cascade mediated by caspase-8 activation. Caspase-8 both feeds directly into caspase-3 activation and stimulates the release of cytochrome c by the mitochondria. Caspase-3 activation leads to the degradation of cellular proteins necessary to maintain cell survival and integrity. The intrinsic pathway occurs when various apoptotic stimuli trigger the release of cytochrome c from the mitochondria (independently of caspase-8 activation). Cytochrome c interacts with Apaf-1 and caspase-9 to promote the activation of caspase-3. Recent studies point to the ER as a third subcellular compartment implicated in apoptotic execution. Alterations in Ca2+ homeostasis and accumulation of misfolded proteins in the ER cause ER stress. Prolonged ER stress can result in the activation of BAD and/or caspase-12, and execute apoptosis.
Original Entry
KGML comment: “Creation date: May 13, 2010 14:30:58 +0900 (GMT+09:00)”
KGML version was: 0.71
This file has been generated by KEGGtranslator version 2.0.0